Cefmetazole Action Pathway (SMP0125978, PW127551)

Organism: Escherichia coli (strain K12)
Category: Metabolite Pathway / Drug Action

Proteins:
Penicillin-binding protein 1A (mrcA, P02918)

Genes in the diagram:
mecA

Compounds and other labels in the diagram:
Cefmetazole; D-Alanine; D-Aspartic acid; Penicillin; Peptide; Protein

References:
PMID 29126136, PMID 3915273, PMID 3898066, PMID 3882429, PMID 9278503, PMID 16738553